Causal activity model. Organism: Danio rerio.

1. activity of mfng [mutant phenotype: PMID 39528804]
   is causally upstream of or within heart valve development [mutant phenotype: PMID 39528804]

Gene products: mfng

Model: heart valve development enabled by mfng Drer